Reaction: D-xylulose 5-phosphate (MNXM186) = L-ribulose 5-phosphate (MNXM901)
Mass and charge balanced.
Compounds:
- D-xylulose 5-phosphate (MNXM186; chebi:57737), C5H9O8P, charge -2, SMILES O=C(CO)[C@@H](O)[C@H](O)COP(=O)([O-])[O-]
- L-ribulose 5-phosphate (MNXM901; chebi:58226), C5H9O8P, charge -2, SMILES O=C(CO)[C@@H](O)[C@@H](O)COP(=O)([O-])[O-]

The same reaction in each source database:
- BiGG: D-Xylulose 5-phosphate = L-Ribulose 5-phosphate
- KEGG: L-Ribulose 5-phosphate <=> D-Xylulose 5-phosphate
- MetaCyc: L-ribulose 5-phosphate <=> D-xylulose 5-phosphate
- Rhea: L-ribulose 5-phosphate = D-xylulose 5-phosphate
- SABIO-RK: L-Ribulose 5-phosphate = D-Xylulose 5-phosphate
- ModelSEED: L-ribulose-5-phosphate = D-Xylulose5-phosphate

Names: L-ribulose-phosphate 4-epimerase; L-ribulose-5-phosphate 4-epimerase; AraD; L-Ru5P; L-ribulose 5-phosphate 4-epimerase; R05850; phosphoribulose isomerase; ribulose phosphate 4-epimerase
EC numbers: 5.1.3.4 (L-ribulose-5-phosphate 4-epimerase)
Source identifiers: BiGG RBP4E, KEGG R05850, MetaCyc RIBULPEPIM-RXN, Rhea 22368, SABIO-RK 67, ModelSEED rxn04082
MetaNetX MNXR103434
